# Nocardicin F
KEGG compound C17354

## Properties
  Formula: C19H17N3O7
  Exact mass: 399.1067
  Mol weight: 399.35

## Cross-references
  CAS: 63598-46-9
  PubChem: 96023707
  ChEBI: 33012
  NIKKAJI: J84.656B
